RHEA:84671: (3S)-hydroxy-(9Z,12Z,15Z)-octadecatrienoyl-CoA + NAD(+) = 3-oxo-(9Z,12Z,15Z)-octadecatrienoyl-CoA + NADH + H(+)

Left side:
- (3S)-hydroxy-(9Z,12Z,15Z)-octadecatrienoyl-CoA [(3S,9Z,12Z,15Z)-3-hydroxyoctadecatrienoyl-CoA(4−)]: CHEBI:233841; formula C39H60N7O18P3S, charge -4; SMILES CC/C=C\C/C=C\C/C=C\CCCCC[C@H](O)CC(=O)SCCNC(=O)CCNC(=O)[C@H](O)C(C)(C)COP(=O)([O-])OP(=O)([O-])OC[C@H]1O[C@@H](n2cnc3c(N)ncnc32)[C@H](O)[C@@H]1OP(=O)([O-])[O-]
- NAD(+) [NAD(1−)]: CHEBI:57540; formula C21H26N7O14P2, charge -1; SMILES NC(=O)c1ccc[n+]([C@@H]2O[C@H](COP(=O)([O-])OP(=O)([O-])OC[C@H]3O[C@@H](n4cnc5c(N)ncnc54)[C@H](O)[C@@H]3O)[C@@H](O)[C@H]2O)c1
Right side:
- 3-oxo-(9Z,12Z,15Z)-octadecatrienoyl-CoA [3-oxo-(9Z,12Z,15Z)-octadecatrienoyl-CoA(4−)]: CHEBI:233842; formula C39H58N7O18P3S, charge -4; SMILES CC/C=C\C/C=C\C/C=C\CCCCCC(=O)CC(=O)SCCNC(=O)CCNC(=O)[C@H](O)C(C)(C)COP(=O)([O-])OP(=O)([O-])OC[C@H]1O[C@@H](n2cnc3c(N)ncnc32)[C@H](O)[C@@H]1OP(=O)([O-])[O-]
- NADH [NADH(2−)]: CHEBI:57945; formula C21H27N7O14P2, charge -2; SMILES NC(=O)C1=CN([C@@H]2O[C@H](COP(=O)([O-])OP(=O)([O-])OC[C@H]3O[C@@H](n4cnc5c(N)ncnc54)[C@H](O)[C@@H]3O)[C@@H](O)[C@H]2O)C=CC1
- H(+) [hydron]: CHEBI:15378; formula H, charge 1; SMILES [H+]
Reaction SMILES (left to right): CC/C=C\C/C=C\C/C=C\CCCCC[C@H](O)CC(=O)SCCNC(=O)CCNC(=O)[C@H](O)C(C)(C)COP(=O)([O-])OP(=O)([O-])OC[C@H]1O[C@@H](N2C=NC3=C2N=CN=C3N)[C@H](O)[C@@H]1OP(=O)([O-])[O-].NC(=O)C1=CC=C[N+]([C@@H]2O[C@H](COP(=O)([O-])OP(=O)([O-])OC[C@H]3O[C@@H](N4C=NC5=C4N=CN=C5N)[C@H](O)[C@@H]3O)[C@@H](O)[C@H]2O)=C1>>CC/C=C\C/C=C\C/C=C\CCCCCC(=O)CC(=O)SCCNC(=O)CCNC(=O)[C@H](O)C(C)(C)COP(=O)([O-])OP(=O)([O-])OC[C@H]1O[C@@H](N2C=NC3=C2N=CN=C3N)[C@H](O)[C@@H]1OP(=O)([O-])[O-].NC(=O)C1=CN([C@@H]2O[C@H](COP(=O)([O-])OP(=O)([O-])OC[C@H]3O[C@@H](N4C=NC5=C4N=CN=C5N)[C@H](O)[C@@H]3O)[C@@H](O)[C@H]2O)C=CC1.[H+]
Status: preliminary, chemically balanced.
Gene Ontology function: GO:0016509 long-chain (3S)-3-hydroxyacyl-CoA dehydrogenase (NAD+) activity
Comment: Inferred from experimental evidence in parent RHEA:52656.
Specific form of: a long-chain (3S)-3-hydroxy fatty acyl-CoA + NAD(+) = a long-chain 3-oxo-fatty acyl-CoA + NADH + H(+) (RHEA:52656)

Enzymes curated in Swiss-Prot (4 proteins, 4 organisms):
- Homo sapiens (Human): HADHA, Trifunctional enzyme subunit alpha, mitochondrial (P40939; physiological direction left-to-right; curator inference; PMID:1550553, PMID:38372965, PMID:8163672, PMID:8651282)
- Mus musculus (Mouse): Hadha, Trifunctional enzyme subunit alpha, mitochondrial (Q8BMS1; physiological direction left-to-right; by similarity)
- Rattus norvegicus (Rat): Hadha, Trifunctional enzyme subunit alpha, mitochondrial (Q64428; physiological direction left-to-right; by similarity)
- Sus scrofa (Pig): HADHA, Trifunctional enzyme subunit alpha, mitochondrial (Q29554; physiological direction left-to-right; by similarity)

Literature: PMID:26474213
